Pathway figure: Interferon Regulatory Factor Expression in Human Breast Cancer
Paper: PMC1421301
Possible Homo sapiens genes, matched automatically to the figure's text: STAT1, JAK2, TAP1, CIITA, IRF2
